Text mining of the figure suggests these Homo sapiens genes: SMO, STH, SHH

Caption: Noncanonical HH signaling transductions are depicted, including SHH-mediated, Ptch-mediated, Smo-mediated and Gli-mediated noncanonical signaling. SHH-mediated noncanonical pathway is associated with cellular repair and lymphangiogenesis. Ptch-mediated but Smo-independent pathway is activated by SHH to induce Wnt signaling and cytoskeletal remodeling. In Smo-mediated but Gli-independent noncanonical pathway, the SHH ligand activates LKB1-AMPK and Gαi-LGN-NuMA-dynein axes in neurons, leading to activation of autophagy and ciliogenesis. There is a crosstalk between Gli activated and Smo-independent pathways as well as with numerous oncogenic pathways, resulting in lung cancer tumorigenesis and development.
Paper: Molecular Mechanisms Involving the Sonic Hedgehog Pathway in Lung Cancer Therapy: Recent Advances. Chao Ma, et al. Front Oncol. 2022;12:729088. PMC9010822, F2
Pathway figure: Molecular Mechanisms Involving the Sonic Hedgehog Pathway in Lung Cancer Therapy: Recent Advances
